lupanine biosynthesis (MetaCyc pathway)

5 reactions in ModelSEED biochemistry, ordered through shared intermediates.

1. L-Lysine + H+ => CO2 + Cadaverine
  L-lysine carboxy-lyase (cadaverine-forming), rxn00322; EC 4.1.1.18
2. 4 Pyruvate + 3 Cadaverine => 3 H2O + 4 L-Alanine + H+ + Aphylline
  RXN-8688.c, rxn25073
3. Aphylline <=> Lupanine
  RXN-8692.c, rxn25075; dG'0 0.0 +/- 0.0 kcal/mol (eQuilibrator)
4. Lupanine => 13-Hydroxylupinine
  R09050, rxn15920
5. 13-Hydroxylupinine + Tiglyl-CoA <=> CoA + 13-[(E)-2-methylcrotonoyl]oxylupanine
  13-hydroxylupanine O-tigloyltransferase, rxn25076; EC 2.3.1.93; dG'0 0.2 +/- 0.6 kcal/mol (eQuilibrator)

Classes: Alkaloid Biosynthesis; Nitrogen-Containing Secondary Compound Biosynthesis; Secondary Metabolite Biosynthesis

Contains: L-lysine degradation I